#; tuaABCDEFGH

Organism: Bacillus subtilis 168
Source: DBTBS 4.1

Genes; Synonyms; Direction; Genome position; function, COG ID and conserved groups, where given
tuaA; yvhA, yvhA; -; 3657383..3657922
tuaB; yvhB; -; 3656752..3658203; COG2244R
tuaC; yvhC; -; 3655586..3656755; COG0438M
tuaD; yvhD; -; 3654139..3655524; COG1004M
tuaE; yvhE; -; 3652588..3654054
tuaF; yvhF; -; 3651879..3652559
tuaG; yvhG; -; 3651097..3651855; COG0463M
tuaH; yvhH; -; 3649875..3651068; COG0438M
Operon evidence: Northern blotting (9.0 kb transcript); transcriptional fusions to tuaD and tuaH
Reference: Lahooti M & Harwood CR (1999), Soldo B, et al. (1999), Genbank AF015609
Comments: several smaller mRNA molecules were also detected; these may be prematurely terminated transcripts or processed products.
Binding factor
Regulation; Location; Absolute position; Binding seq.(cis-element); Experimental evidence
PhoP; Positive; -62:-18; 3658953..3658997; ATTCACACTTCTTAACATACCATTTACATCCAATTAACATCCGTC
Liu W, et al. (1998): DB GS FT Soldo B, et al. (1999): PE RG Allenby NE, et al. (2005): DB AR
SigA; Promoter; -44:+6; 3658932..3658981; ATACCATTTACATCCAATTAACATCCGTCTGCTAAACTGACTGGCATAGG
Soldo B, et al. (1999): PE
Terminator sequence; Absolute position; Position from stop codon; Free energy [kcal/mol]
Downstream of
AACATGCGTAGTCCTATAAATTGGGATGCGCGTTTTTTGATTATACG >>>>>>>>>>> <<<<<<<<<<
tuaH
